# Sancycline (USAN/INN)
KEGG drug D05796
Also called: Bonomycin (TN)

Properties:
Formula: C21H22N2O7
Exact mass: 414.1427
Mol weight: 414.41

Efficacy:
Antibacterial

Class:
Antibacterial
DG01197  Tetracycline antibiotic

Classification:
Drug groups > Antibacterial > DG01197  Tetracycline antibiotic
Antimicrobials > Antibacterials > Protein biosynthesis inhibitor > Tetracycline

Cross-references:
CAS: 808-26-4
PubChem: 47207457
LigandBox: D05796
NIKKAJI: J92.750C
